TCMs in reducing inflammatory response during atherogenesis
An Up‐to‐Date Review of Traditional Chinese Medicine in the Treatment of Atherosclerosis: Components, Mechanisms, and Therapeutic Potentials. Dilaram Nijat, et al. Phytother Res. 2025 Jul 09;39(8). PMC12337099, F4

Mechanisms of TCMs in reducing inflammatory response during atherogenesis. (a) Inhibits oxidative stress by increasing SOD activity as well as increasing GSH content. (b) By inhibiting NF‐κB and NLRP3, it reduces the expression of inflammatory factors and thus suppresses inflammation. (c) Regulates lipid fatty acid and cholesterol metabolism through the AMPK/ACC signaling pathway. (d) Inhibits inflammation and oxidative stress through the Nrf2/HO‐1 signaling pathway

Automatic matches of the figure's words to Homo sapiens gene names (unchecked): SOD1, SOD2, SOD3, IRF6, NFKB1, NLRP3, TNF, IL6, PRKAA1, PRKAA2, PRKAB1, PRKAB2, PRKAG1, PRKAG2, PRKAG3, ACACA, BMS1, ACACB, GABPA, NFE2L2, HMOX1, KEAP1
